Regulation and Cell signaling

ModelSEED model template for archaea, version 6. Each reaction is followed by the functional roles that bring it into a model.

H2O + Pyruvate + Ubiquinone-8 => CO2 + Acetate + Ubiquinol-8 (rxn09167; conditional)
  requires: Pyruvate oxidase [ubiquinone, cytochrome] (EC 1.2.2.2) OR pyruvate dehydrogenase (quinone) (EC 1.2.5.1)